Key inflammatory signaling pathways underlying immunosuppression
Targeting inflammatory microenvironments: overcoming therapy resistance and immunosuppression. Yumei Zhou, et al. Mol Cancer. 2026;25(NA). PMC13014739, F2

Key inflammatory signaling pathways underlying immunosuppression. NF-κB pathway activated by TNF-α and IL-1β promotes transcription of pro inflammatory genes and survival signals. IL-6 activates the JAK/STAT3 signal transduction pathway stimulating the production of PD-L1 production, inhibiting cytotoxic T cells and promoting cancer stemness. TGF-β signaling modulates extracellular matrix remodeling and Treg recruitment. The COX2/PGE2 axis pathways regulate macrophage polarization and MDSC expansion

Candidate Homo sapiens genes, from OCR of the figure and alias matching: TNF, STAT3, MT-CO2
